Il21
Organism: Mus musculus
Protein name: Interleukin-21

Receptors in cell-cell communication lists:
Il21r (Interleukin-21 receptor): listed by Baccin 2020, Cain 2020, CellTalkDB, ConnectomeDB2025, NicheNet v1, OmniPath ligrecextra, Skelly 2018, Yuzwa 2016; inferred from the human pair; stimulation; Interleukin; secreted ligand; curators' verdict: not expressed; PMID 19022821, 15546387, 11418623, 22235133, 16424177, 37339051, 23331499, 21071413, 18988627
Il2rg (Cytokine receptor common subunit gamma): listed by Baccin 2020, Cain 2020, CellTalkDB, ConnectomeDB2025, NicheNet v1, OmniPath ligrecextra, Yuzwa 2016; inferred from the human pair; stimulation; Interleukin; secreted ligand; curators' verdict: not expressed; PMID 11815609, 11418623, 37339051
Il21r+Il2rg: listed by CellChatDB v2, LIANA mouse consensus; IL2 signalling; secreted signaling; KEGG: mmu04060
Cd28 (T-cell-specific surface glycoprotein CD28): listed by NicheNet v1; predicted
Il4ra: listed by LIANA mouse consensus